MNXR130961: 3(or 17)beta-hydroxysteroid dehydrogenase

Reaction: NADH + 3-oxohexobarbital = beta-3-Hydroxyhexobarbital + NAD(+)
Not balanced or not checked.
EC numbers: 1.1.1.51 (3(or 17)beta-hydroxysteroid dehydrogenase)

The same reaction in each source database:
- SABIO-RK 11968: NAD+ + beta-3-Hydroxyhexobarbital = NADH + H+ + 3-Oxohexobarbital
